A human gene variant entry

[Variations]
mutations; OmimVar: 601896

[Networks]
TNF signaling (nt06516)
TLR signaling (nt06517)
RLR signaling (nt06519)

[Diseases]
Primary immunodeficiency disease (H01725)
Infection-induced acute encephalopathy (H02536)

This variant is TRAF3 mutation.
KEGG variant 7187v1, Homo sapiens
Type: Loss of function
Gene: TRAF3  TNF receptor-associated factor 3 isoform 1

[References]
Perez de Diego R et al. Human TRAF3 adaptor molecule deficiency leads to impaired Toll-like receptor 3 response and susceptibility to herpes simplex encephalitis. Immunity 33:400-11 (2010) doi:10.1016/j.immuni.2010.08.014
Rae W et al. Immunodeficiency, autoimmunity, and increased risk of B cell malignancy in humans with TRAF3 mutations. Sci Immunol 7:eabn3800 (2022) doi:10.1126/sciimmunol.abn3800
